carnosine biosynthesis

Organisms with evidence: Homo sapiens, Gallus gallus
Source: MetaCyc

Identifier: PWY66-420
Pathway class: Metabolic Regulator Biosynthesis
Linked pathways: β-alanine -> uracil degradation I (reductive)
Expected taxonomic range: Mammalia

Reactions in order:
1. β-alanine + L-histidine + ATP => H+ + carnosine + ADP + phosphate (EC 6.3.2.11; CARNOSINE-SYNTHASE-RXN)
   enzyme: carnosine synthase, gene not recorded (protein carnosine synthase monomer)
   enzyme: carnosine synthase [Homo sapiens], encoded by CARNS1 (A5YM72)
   enzyme: carnosine synthase [Gallus gallus], encoded by ATPGD1

Genes (2): CARNS1, ATPGD1
